Mycophenolate mofetil (JAN/USP)
KEGG drug D00752
Also called: Cellcept (TN)

[Properties]
- Formula: C23H31NO7
- Exact mass: 433.2101
- Mol weight: 433.49

[Efficacy]
- Immunosuppressant, Inosine monophosphate dehydrogenase inhibitor

[Diseases]
- Prophylaxis of organ rejection

[Targets]
- IMPDH

[Pathways of the targets]
- Purine metabolism (hsa00230)

[Products]
- MYCOPHENOLATE MOFETIL (A-S Medication Solutions), MYCOPHENOLATE MOFETIL (ARMAS PHARMACEUTICALS), MYCOPHENOLATE MOFETIL (Accord Healthcare), MYCOPHENOLATE MOFETIL (Advagen Pharma Limited), MYCOPHENOLATE MOFETIL (American Health Packaging), MYCOPHENOLATE MOFETIL (American Health Packaging), MYCOPHENOLATE MOFETIL (American Health Packaging), MYCOPHENOLATE MOFETIL (Amneal Pharmaceuticals NY LLC), MYCOPHENOLATE MOFETIL (Amneal Pharmaceuticals NY LLC), MYCOPHENOLATE MOFETIL (Aphena Pharma Solutions - Tennessee), MYCOPHENOLATE MOFETIL (Ascend Laboratories), MYCOPHENOLATE MOFETIL (Ascend Laboratories), MYCOPHENOLATE MOFETIL (Aurobindo Pharma Limited), MYCOPHENOLATE MOFETIL (Aurobindo Pharma Limited), MYCOPHENOLATE MOFETIL (Aurobindo Pharma Limited), MYCOPHENOLATE MOFETIL (AvKARE), MYCOPHENOLATE MOFETIL (AvPAK), MYCOPHENOLATE MOFETIL (Bryant Ranch Prepack), MYCOPHENOLATE MOFETIL (CONCORD BIOTECH LIMITED), MYCOPHENOLATE MOFETIL (Camber Pharmaceuticals), MYCOPHENOLATE MOFETIL (Camber Pharmaceuticals), MYCOPHENOLATE MOFETIL (Cardinal Health 107), MYCOPHENOLATE MOFETIL (Endo USA), MYCOPHENOLATE MOFETIL (Golden State Medical Supply), MYCOPHENOLATE MOFETIL (Heritage Pharmaceuticals Inc. d/b/a Avet Pharmaceuticals), MYCOPHENOLATE MOFETIL (Heritage Pharmaceuticals Inc. d/b/a Avet Pharmaceuticals), MYCOPHENOLATE MOFETIL (Hikma Pharmaceuticals USA), MYCOPHENOLATE MOFETIL (Lannett Company), MYCOPHENOLATE MOFETIL (Major Pharmaceuticals), MYCOPHENOLATE MOFETIL (Major Pharmaceuticals), MYCOPHENOLATE MOFETIL (Meitheal Pharmaceuticals), MYCOPHENOLATE MOFETIL (Meitheal Pharmaceuticals), MYCOPHENOLATE MOFETIL (Mylan Institutional LLC), MYCOPHENOLATE MOFETIL (Mylan Institutional), MYCOPHENOLATE MOFETIL (Mylan Pharmaceuticals), MYCOPHENOLATE MOFETIL (NuCare Pharmaceuticals), MYCOPHENOLATE MOFETIL (ONESOURCE SPECIALTY PHARMA LIMITED), MYCOPHENOLATE MOFETIL (Proficient Rx LP), MYCOPHENOLATE MOFETIL (REMEDYREPACK), MYCOPHENOLATE MOFETIL (REMEDYREPACK), MYCOPHENOLATE MOFETIL (REMEDYREPACK), MYCOPHENOLATE MOFETIL (REMEDYREPACK), MYCOPHENOLATE MOFETIL (Sandoz), MYCOPHENOLATE MOFETIL (Strides Pharma Science Limited), MYCOPHENOLATE MOFETIL (Teva Pharmaceuticals USA), MYCOPHENOLATE MOFETIL (VistaPharm), MYCOPHENOLATE MOFETIL (Wuxi Fortune Pharmaceutical)

[Classification]
- Anatomical Therapeutic Chemical (ATC) classification > L ANTINEOPLASTIC AND IMMUNOMODULATING AGENTS > L04 IMMUNOSUPPRESSANTS > L04A IMMUNOSUPPRESSANTS > L04AA Selective immunosuppressants > L04AA06 Mycophenolic acid
- USP drug classification > Immunological Agents > Immunosuppressants > Antimetabolites, Antiproliferative > Mycophenolic Acid
- Therapeutic category of drugs in Japan > 3  Agents affecting metabolism > 39  Other agents affecting metabolism > 399  Miscellaneous > 3999  Others
- Target-based classification of drugs > Enzymes > Oxidoreductases (EC1) > Dehydrogenases > IMPDH
- New drug approvals in Europe [br08329.html] > European public assessment reports (EPAR) authorised medicine
- Pharmacogenomic biomarkers [br08341.html] > Polymorphisms and mutations affecting drug response
- Prodrugs [br08324.html]

[Comment]
- Active form of prodrug: Mycophenolic acid
- Same as: C07908
- Therapeutic category: 3999
- ATC code: L04AA06
- Chemical structure group: DG00739
- Product (DG00739): D00752<JP/US> D05094<US> D05095<US>

[Cross-references]
- CAS: 128794-94-5
- PubChem: 7847817
- ChEBI: 8764
- LigandBox: D00752
- NIKKAJI: J378.713C
